Relations of Homo sapiens AQP7P1 in Comparative Toxicogenomics Database, through Pathway Commons

AQP7P1 is affected by N,N-diethyl-m-toluamide [PMID 28991164]; O-methyleugenol [PMID 32234424]; benzo[a]pyrene [PMID 27901495, 32234424]; butanal [PMID 26079696]; cadmium atom [PMID 24376830]; dexamethasone [PMID 25047013]; fipronil [PMID 28991164]; perfluorooctanoic acid [PMID 27153767]; silicon dioxide [PMID 25895662]; sodium arsenite [PMID 29301061]; valproic acid [PMID 29154799].